Activation, pore formation, and repair mechanism of GSDMD
Gasdermin D-Mediated Pyroptosis in Diabetic Cardiomyopathy: Molecular Mechanisms and Pharmacological Implications. Zhou Liu, et al. Molecules. 2023 Dec;28(23). PMC10708146, F1

The activation, pore formation, and repair mechanism of GSDMD. The activation of GSDMD is mainly divided into canonical, noncanonical, and other dependent pathways. The canonical pathway depends on caspase-1 via canonical inflammasomes; the noncanonical pathway depends on caspase-4/5/11 via lipopolysaccharide (LPS), while other pathways mainly depend on caspase-8. When stimulated by an external signal, these proteases cleave and activate GSDMD. GSDMDNT can then translocate to the plasma membrane and mitochondria and assemble into transmembrane pores. At the same time, activated forms of IL-1β and IL-18 are released through GSDMD pores to induce pyroptosis. Ca2+ influx can trigger the formation of the ESCRT complex and also promote caspase-7 and ASM to meet in the extracellular space, thereby initiating the membrane repair process

Text mining of the figure suggests these Homo sapiens genes: GSDMD, HMGB1, SMPD1, H19, IRF6, IL18, IL1A, IL1B
